# a disintegrin and metalloproteinase with thrombospondin motifs 19
KEGG ortholog K08633
Symbol: ADAMTS19
EC: 3.4.24.-

[Diseases]
  Cardiac valvular dysplasia (H02375)

[Functional classification]
  KEGG Orthology (KO) > Brite Hierarchies > Protein families: metabolism > Peptidases and inhibitors
  Peptidases and inhibitors > Metallo peptidases > Family M12: astacin/adamalysin family

[Genes in model organisms]
  Homo sapiens (human): ADAMTS19
  Mus musculus (house mouse): Adamts19
  Rattus norvegicus (rat): Adamts19

[References]
  Jones GC and Riley GP. ADAMTS proteinases: a multi-domain, multi-functional family with roles in extracellular matrix turnover and arthritis. Arthritis Res Ther 7:160-9 (2005) doi:10.1186/ar1783
  Cal S et al. Cloning, expression analysis, and structural characterization of seven novel human ADAMTSs, a family of metalloproteinases with disintegrin and thrombospondin-1 domains. Gene 283:49-62 (2002) doi:10.1016/s0378-1119(01)00861-7
